elongin-C
KEGG ortholog K03872
Symbol: ELOC, TCEB1

## Pathways
HIF-1 signaling pathway (map04066)
Ubiquitin mediated proteolysis (map04120)
Human immunodeficiency virus 1 infection (map05170)
Pathways in cancer (map05200)
Renal cell carcinoma (map05211)

## Functional classification
KEGG Orthology (KO) > Brite Hierarchies > Protein families: genetic information processing > Ubiquitin system
KEGG Orthology (KO) > Brite Hierarchies > Protein families: genetic information processing > DNA repair and recombination proteins
Ubiquitin system > Ubiquitin ligases (E3) > Multi subunit type E3 > Cul2 complex > Adoptor protein
Ubiquitin system > Ubiquitin ligases (E3) > Multi subunit type E3 > Cul5 complex > Adoptor protein
DNA repair and recombination proteins > Eukaryotic type > SSBR (single strand breaks repair) > NER (nucleotide excision repair) > Other NER factors

## Genes in model organisms
Homo sapiens (human): ELOC
Mus musculus (house mouse): Gm30155, Gm34005, Eloc
Drosophila melanogaster (fruit fly): EloC
Caenorhabditis elegans (nematode): elc-2, elc-1
Saccharomyces cerevisiae (budding yeast): ELC1
Arabidopsis thaliana (thale cress): AT5G59140
Rattus norvegicus (rat): Elocl1, 120097475, 120099279, 134482328, 134482331, 134482335, 134482343, 134482344, 134482347, 134482351, 134482354, 134482356, 134482358, 134482362, 134482363, 134482473, 134482479, 134482480, 134482481, 134482484, 134482485, 134482488, 134482489, 134482563, Eloc
Danio rerio (zebrafish): elocb, eloca
Schizosaccharomyces pombe (fission yeast): elc1
Oryza sativa japonica (Japanese rice): 4351227

## References
Garrett KP et al. A human cDNA encoding the small subunit of RNA polymerase II transcription factor SIII. Gene 150:413-4 (1994) PMID:7821821
Hyman LE et al. Binding to Elongin C inhibits degradation of interacting proteins in yeast. J Biol Chem 277:15586-91 (2002) doi:10.1074/jbc.M200800200
